bufalin
organism not stated, Comparative Toxicogenomics Database, MeSH C022777

Bufalin analog binds to protein:
- AR (PMID 24211617)
